COPS2: pathway-derived functional interactions
Reactome functional interaction network. Organism: Homo sapiens.

- COPS2 acts on [catalysis, same complex] CUL4A, CUL4B, DDB1, DDB2, ERCC8, RBX1.
- COPS2 acts on [catalysis] ANKRD9, ASB1, ASB10, ASB11, ASB12, ASB13, ASB14, ASB15, ASB16, ASB17, ASB18, ASB2, ASB3, ASB4, ASB5, ASB6, ASB7, ASB8, ASB9, BTBD1, BTBD6, BTRC, CCDC22, CCNF, CISH, COMMD1, COP1, CUL1, CUL2, CUL3, CUL5, DCAF10, DCAF11, DCAF13, DCAF16, DCAF17, DCAF4, DCAF5, DCAF6, DCAF7, DCAF8, DCUN1D1, DDA1, DTL, ELOB, ELOC, FBXL12, FBXL13, FBXL14, FBXL15, FBXL16, FBXL18, FBXL19, FBXL20, FBXL21P, FBXL22, FBXL3, FBXL4, FBXL5, FBXL7, FBXL8, FBXO10, FBXO11, FBXO15, FBXO17, FBXO2, FBXO21, FBXO22, FBXO27, FBXO30, FBXO31, FBXO32, FBXO4, FBXO40, FBXO41, FBXO44, FBXO6, FBXO7, FBXO9, FBXW10, FBXW11, FBXW12, FBXW2, FBXW4, FBXW5, FBXW7, FBXW8, FBXW9, FEM1A, FEM1B, FEM1C, GAN, KBTBD13, KBTBD6, KBTBD7, KBTBD8, KCTD6, KCTD7, KEAP1, KLHL11, KLHL13, KLHL2, KLHL20, KLHL21, KLHL22, KLHL25, KLHL3, KLHL41, KLHL42, KLHL5, KLHL9, LMO7, LRR1, LRRC41, NEURL2, RBBP5, RBBP7, RNF7, SKP1, SKP2, SOCS2, SOCS3, SOCS5, SOCS6, SPSB1, SPSB2, SPSB3, SPSB4, TULP4, VHL, WDR5, WDTC1, WSB1, WSB2, ZBTB16.
- COPS2 is acted on by [activation] ACTB, ACTL6A, ACTR5, ACTR8, INO80, INO80B, INO80C, INO80D, INO80E, MCRS1, NFRKB, RUVBL1, TFPT, YY1.
- COPS2 is acted on by [expression control] GABPA, NFKB1, STAT5A.
- COPS2 is functionally linked, without direction, to [same complex, shared input] STON2, TOR1A.
- COPS2 is functionally linked, without direction, to [same complex] COPS3, COPS4, COPS5, COPS6, COPS7A, COPS7B, COPS8, GPS1, HDAC1, NCOR1.
- COPS2 is functionally linked, without direction, to [shared input] CCNH, CDK7, CETN2, ERCC2, ERCC3, ERCC6, GTF2H1, GTF2H2, GTF2H3, GTF2H4, GTF2H5, MNAT1, POLR2A, POLR2B, POLR2C, POLR2D, POLR2E, POLR2F, POLR2G, POLR2H, POLR2I, POLR2J, POLR2K, POLR2L, RAD23B, XPC.